Increase, cilia movement leads to Induced parturition
Key event relationship 1335, AOP-Wiki
Upstream event: Increase, cilia movement
Downstream event: Induced parturition

Part of:
- 5-hydroxytryptamine transporter inhibition leading to decreased reproductive success and population decline (AOP 203)
- 5-hydroxytryptamine transporter inhibition leading to increased reproductive success and population increase (AOP 204)